References for The Putative Ion Channel-Receptor (PICR) Family (TC 1.A.152)

Himmel, N.J., D. Moi, and R. Benton. (2023). Remote homolog detection places insect chemoreceptors in a cryptic protein superfamily spanning the tree of life. Curr. Biol. 33: 5023-5033.e4.